tRNA-archaeosine (cpd28572) in ModelSEED biochemistry

formula C12H15N6O11P2R2, charge -1; SMILES *OP(=O)([O-])OC[C@H]1O[C@@H](n2cc(C(N)=[NH2+])c3c(=O)[nH]c(N)nc32)[C@H](O)[C@@H]1OP(=O)([O-])O*

Synonyms: 7-amidino-7-deazaguanosine; G* tRNA; archaeosine at position 15 of an archaeal tRNA

MetaCyc tRNA-archaeosine

Formed in:
- H2O + L-Glutamine + tRNA-PreQ0 <=> L-Glutamate + tRNA-archaeosine (rxn22466, EC 2.6.1.-, 2.6.1.97)
- NH3 + tRNA-PreQ0 <=> tRNA-archaeosine (rxn43718)